tacr3l (ZFIN:ZDB-GENE-061207-19)
GO-CAM causal activity model. Organism: Danio rerio.

Annotated activities:
- tacr3l has tachykinin receptor activity [PMID 22689988]